MEF2D (Homo sapiens): relations recorded in Comparative Toxicogenomics Database
Pathway Commons computed the links between genes from records about chemicals. Many just mean that two genes share a chemical or a treatment in the cited papers.

MEF2D has its state changed by AQP7 [PMID 11972053, 32406909]; AQP9 [PMID 11972053, 19341753, 32406909]; AS3MT [PMID 28537708, 32406909]; CCND3; CDK6; CTSL [PMID 23968587, 32406909]; GSTO1 [PMID 16930657, 32406909]; PNP [PMID 12928150, 19248796, 32406909]; SLCO1B1 [PMID 16479312, 32406909].
MEF2D is affected by 2,2',4,4'-Tetrabromodiphenyl ether [PMID 19095052]; 2-methylcholine [PMID 21179406]; CGP 52608 [PMID 28238834]; Delta(9)-tetrahydrocannabinol [PMID 29691375]; FR900359 [PMID 37730182]; N(alpha)-methyl-L-tryptophan [PMID 31054353]; Silver [PMID 26014281, 27131904]; Zinc deficiency [PMID 18593933]; aflatoxin B1 [PMID 27153756]; all-trans-retinoic acid [PMID 15059897, 33167477]; ammonium chloride [PMID 23984410]; aristolochic acid A [PMID 33212167]; arsenite(3-) [PMID 23974009, 32406909]; atrazine [PMID 22378314]; benzene [PMID 33064461]; benzo[a]pyrene [PMID 27901495, 30157460]; bisphenol A [PMID 25047013, 25181051, 31601247, 34947998]; cadmium atom [PMID 35301059]; cisplatin [PMID 27392435, 27594783]; cobalt dichloride [PMID 19320972]; cocaine [PMID 18000554]; copper(II) sulfate [PMID 19549813]; coumarin [PMID 35688186]; dicrotophos [PMID 28302478]; doxorubicin [PMID 29803840].
MEF2D is affected by leflunomide [PMID 28988120]; metformin [PMID 15864539]; methyl methanesulfonate [PMID 23649840]; niclosamide [PMID 36318118]; palbociclib [PMID 22094256]; paracetamol [PMID 26690555]; pinostrobin [PMID 37777166]; rotenone [PMID 23984410]; temozolomide [PMID 31758290]; tunicamycin [PMID 22378314]; urethane [PMID 28818685].
MEF2D is in a complex with G3BP1; RORA.